Organism: Azospirillum brasilense

Sub-pathway: 5-amino-6-(D-ribitylamino)uracil from GTP
Step 1 of 4: GTP cyclohydrolase-2, gene ribA, UniProt P43525, EC 3.5.4.25
  GTP + 4 H2O = 2,5-diamino-6-hydroxy-4-(5-phosphoribosylamino)-pyrimidine + formate + 2 phosphate + 3 H(+) [RHEA:23704]
  Cofactors: Zn(2+)
  Function: Catalyzes the conversion of GTP to 2,5-diamino-6-ribosylamino-4(3H)-pyrimidinone 5'-phosphate (DARP), formate and pyrophosphate.

Pathway: riboflavin biosynthesis (cofactor biosynthesis) in Azospirillum brasilense.
